An enzyme

Reaction
* CTP + 5,7-diacetamido-3,5,7,9-tetradeoxy-L-glycero-alpha-L-manno-2-nonulopyranosonic acid = diphosphate + CMP-5,7-diacetamido-3,5,7,9-tetradeoxy-L-glycero-alpha-L-manno-2-nonulopyranosonic acid

Reactions in KEGG
* Pseudaminic acid + CTP <=> CMP-pseudaminic acid + Diphosphate (R09843)

Substrates
* CTP; 5,7-diacetamido-3,5,7,9-tetradeoxy-L-glycero-alpha-L-manno-2-nonulopyranosonic acid

Products
* diphosphate; CMP-5,7-diacetamido-3,5,7,9-tetradeoxy-L-glycero-alpha-L-manno-2-nonulopyranosonic acid

Pathways
* O-Antigen nucleotide sugar biosynthesis (map00541)
* Metabolic pathways (map01100)

The enzyme described above: pseudaminic acid cytidylyltransferase
EC 2.7.7.81
Class: Transferases > Transferring phosphorus-containing groups > Nucleotidyltransferases
Systematic name: CTP:5,7-diacetamido-3,5,7,9-tetradeoxy-L-glycero-alpha-L-manno-nonulosonic acid cytidylyltransferase
Also called: PseF

Comment
* Mg2+ is required for activity.

Orthologs
* pseudaminic acid cytidylyltransferase (pseF, K15899)

History
* EC 2.7.7.81 created 2012

References
* Schoenhofen IC et al. Elucidation of the CMP-pseudaminic acid pathway in Helicobacter pylori: synthesis from UDP-N-acetylglucosamine by a single enzymatic reaction. Glycobiology 16:8C-14C (2006) PMID:16751642
